Pathway figure: Simplified diagram of estrogen signaling pathways, including genomic (canonical) and nongenomic (non-canonical) pathway
Paper: Potential Therapeutic Application of Estrogen in Gender Disparity of Nonalcoholic Fatty Liver Disease/Nonalcoholic Steatohepatitis. Chanbin Lee, et al. Cells. 2019 Oct;8(10):1259. PMC6835656, F1
Possible Mus musculus genes, matched automatically to the figure's text: Abca3, Greb1, ap, Apk

Caption: A simplified diagram of estrogen signaling pathways, including genomic (canonical) and nongenomic (non-canonical) pathway. The intercellular effects of estrogen are mediated by two main pathways: genomic (canonical) and nongenomic (non-canonical). In the genomic pathway (A), estrogens (blue colored) bind and activate two nuclear receptor isotypes, estrogen receptor α (ERα, colored with yellow) and estrogen receptor β (ERβ, colored with green). Binding of estrogen with ERs in the cytoplasm induces homo- or heterodimerization of ERs, and the complex of estrogen and ERs translocate to the nucleus where it binds to specific DNA sequences, known as estrogen response elements (EREs), and regulates the transcription of target genes, such as ATP binding cassette subfamily A member 3 (ABCA3) and growth regulation by estrogen in breast cancer 1 (GREB1). In the nongenomic pathway (B), estrogens activate several signaling pathways without direct interaction with DNA. Estrogen rapidly increases the level of cyclic adenosine monophosphate (cAMP) by activating adenylyl cyclase and mediates intracellular signaling transduction, such as the mitogen-activated protein kinase (MAPK) and phosphoinositide 3-kinase (PI3K) pathways. Estrogens also bind to G-protein coupled estrogen receptor (GPER) at the plasma membrane and mediate the activity of extracellular signal-regulated kinase (Erk).
